Category: Midbody ring;Nuclear bodies
Organism: Homo sapiens
Source: HPA subcellular, additional location

Members (2):
- EFCAB12, L3MBTL1